Metabolic dysregulation in bronchopulmonary dysplasia: Implications for identification of biomarkers and therapeutic approaches
Metabolic dysregulation in bronchopulmonary dysplasia: Implications for identification of biomarkers and therapeutic approaches. Li Yue, et al. Redox Biol. 2021 Dec;48:102104. PMC8710987, F1

Metabolic pathways of glucose, mitochondrial transportation of long-chain fatty acids and arginine. Schematic figure showing glycolysis and the pentose phosphate pathway (PPP) (A), the carnitine shuttle (B) and arginine metabolism (C). 6 PG: 6-phosphogluconate, ASL: argininosuccinate lyase, ASS: argininosuccinate synthetase, Cpt: carnitine palmitoyltransferase, F-1,6-BP: fructose-1,6-biphosphate, F6P: fructose-6-phosphate, G3P: glyceraldehyde 3-phosphate, G6P: glucose-6-phosphate, HK: hexokinase, LDH: lactate dehydrogenase, PEP: phosphofructokinase, PFK: phosphofructokinase, PK: pyruvate kinase, R5P: ribose-5-phosphate.

Candidate Homo sapiens genes, from OCR of the figure and alias matching: F2, GAPDH, G6PD, TKT, RPE, RPIA, ACY1, ASL
